Pathway figure: Potential Role for Integrin-Linked Kinase in Colorectal Cancer Growth and Progression via Regulating Senescence and Immunity
Paper: A Potential Role for Integrin-Linked Kinase in Colorectal Cancer Growth and Progression via Regulating Senescence and Immunity. Saleh Almasabi, et al. Front Genet. 2021;12:638558. PMC8216764, F1
Possible Homo sapiens genes, matched automatically to the figure's text: NCK2, ILKAP, LIM2, PTEN, TLR4, SRC, PDK1, RICTOR, ILK, GSK3B, TNF
Possible Mus musculus genes, matched automatically to the figure's text: Nck2, Ilkap, Lim2, Pten, Src, Pdk1, Rictor, Ilk, Gsk3b, Tnf

Caption: ILK structure and multi-protein binding. The localization of ILK is to focal adhesions. ILK contains three distinct domains: four repeats of amino-terminal ankyrin, a central PH-like domain and a carboxy-terminal pseudokinase catalytic domain. The ankyrin repeat domain binds the negative regulator of ILK, ILKAP, and also binds PINCH, which interacts with NCK2 for connection of ILK with growth factor receptors (RTK). The PH-like domain is in the center of ILK protein that binds PIP3, which is essential for activation of ILK via PI3K. PIP3 is dephosphorylated by tumor suppressor PTEN to negatively regulate the ILK activation. The ILK pseudokinase domain interacts with cytoplasmic domains of β1 and β3-integrin subunits and different actin-binding adaptor proteins such as α-Parvin. The interaction of ILK with PINCH and α-Parvin mediates the communication between the ECM and actin. The main ILK-binding proteins, which are involved in cell signaling via the pseudokinase domain, are PDK1, Rictor and Src. The ILK pseudokinase domain also interacts with and regulates the Akt-GSK3β signaling pathway. ILK mediates activation of the TLR4/NF-κB/TNF-α signaling pathway by lipopolysaccharides (LPS). The dotted line indicates the proposed mechanism of downstream activation.
